Reaction: D-Galactose (MNXM1364488) + O2 (MNXM735438) + H2O (WATER) = D-galactonate (MNXM1734) + H(+) (MNXM1) + H2O2 (MNXM732620)
Mass and charge balanced.
Compounds:
- D-Galactose (MNXM1364488; biggM:gal), C6H12O6, charge 0, SMILES OC[C@H]1O[C@H](O)[C@H](O)[C@@H](O)[C@H]1O
- O2 (MNXM735438; chebi:15379), O2, charge 0, SMILES O=O
- H2O (WATER; mnx:WATER), H2O, charge 0, SMILES [H]O[H]
- D-galactonate (MNXM1734; chebi:12931), C6H11O7, charge -1, SMILES O=C([O-])[C@H](O)[C@@H](O)[C@@H](O)[C@H](O)CO
- H(+) (MNXM1; mnx:PROTON), H, charge 1, SMILES [H+]
- H2O2 (MNXM732620; chebi:16240), H2O2, charge 0, SMILES [H]OO[H]

The same reaction in each source database:
- BiGG: Hydrogen peroxide + H+ + D-Galactonate = H2O H2O + O2 O2 + D-Galactose

Names: Galactose oxidase; galactose oxidase
EC numbers: 1.1.3.9 (galactose oxidase)
Source identifiers: BiGG GALO
MetaNetX MNXR197685
